NAD+ Signalling and Aging
Source: PathBank, through Pathway Commons. Organism: Homo sapiens.
Genes (11): CLOCK, NADK, NAMPT, NMNAT1, NMNAT2, NMNAT3, NPR1, NQO1, PPARGC1A, RORA, SIRT1
Small molecules (7): 5-O-phosphono-alpha-D-ribofuranosyl diphosphate; ADP-D-ribose; NAD(+); NADP(+); NADPH; nicotinamide; nicotinic acid D-ribonucleotide
Pathway Commons derived these pairs by rule from the database's reactions. Any PMIDs belong to those reactions, and may not test the pair.

Binary relations derived from the pathway's reactions:
NADK catalyses a step that precedes the step catalysed by NQO1.
NAMPT catalyses a step that precedes the step catalysed by NMNAT1 [PMID 11027696, 16783377].
NMNAT1 catalyses a step that precedes the step catalysed by SIRT1.
NQO1 catalyses a step that precedes the step catalysed by NADK.
nicotinic acid D-ribonucleotide is consumed under control of NMNAT1 [PMID 11248244, 11788603, 16118205, 17402747]; NMNAT2 [PMID 12359228, 14516279, 16118205, 17402747]; NMNAT3 [PMID 12574164, 16118205, 17402747].
NAD(+) is consumed under control of NADK.
5-O-phosphono-alpha-D-ribofuranosyl diphosphate is consumed under control of NAMPT.
nicotinamide is consumed under control of NAMPT [PMID 8289818, 16783377].
NADP(+) is consumed under control of NQO1.
nicotinic acid D-ribonucleotide is used to produce NAD(+).
NAD(+) is used to produce ADP-D-ribose, NADP(+).
5-O-phosphono-alpha-D-ribofuranosyl diphosphate is used to produce nicotinic acid D-ribonucleotide.
nicotinamide is used to produce nicotinic acid D-ribonucleotide [PMID 8289818].
NADP(+) is used to produce NADPH.
NADK controls production of NADP(+).
NAMPT controls production of nicotinic acid D-ribonucleotide [PMID 8289818].
Each of NMNAT1, NMNAT2, NMNAT3 controls production of NAD(+).
NQO1 controls production of NADPH.
5-O-phosphono-alpha-D-ribofuranosyl diphosphate reacts with nicotinamide.
Found in complexes with one another: CLOCK, NPR1.
Found in complexes with one another: PPARGC1A, RORA.
CLOCK interacts with NAMPT, PPARGC1A, RORA; SIRT1 [PMID 18662547].
NAMPT interacts with NPR1.
NPR1 interacts with PPARGC1A, RORA, SIRT1.
PPARGC1A interacts with SIRT1 [PMID 15716268, 15744310, 19553684].
RORA interacts with SIRT1.